Lysine decarboxylase, constitutive (ldcC, b0186, UniProt P52095); also called LDC

Organism: Escherichia coli K-12 MG1655
EC: 4.1.1.18
General function: Involved in carboxy-lyase activity
Specific function: LDC is constitutively but weakly expressed under various conditions

Reactions
L-Lysine => Cadaverine + Carbon dioxide (PMID 22102590)

Pathways
Lysine degradation (ec00310); Metabolic pathways (eco01100); Tropane, piperidine and pyridine alkaloid biosynthesis (ec00960)

Metabolites
Cadaverine; Carbon dioxide; Hydrogen ion; L-Lysine

Gene Ontology
Component: cell part; cytoplasm; intracellular part
Function: binding; carbon-carbon lyase activity; carboxy-lyase activity; catalytic activity; cofactor binding; lyase activity; pyridoxal phosphate binding
Process: cellular amino acid and derivative metabolic process; cellular amino acid metabolic process; cellular metabolic process; metabolic process

References
PMID 9278503, PMID 16738553, PMID 9226257, PMID 9723924, PMID 9339543